Text mining of the figure suggests these Homo sapiens genes: RPS5, AGO1

Caption: . Schematic representation illustrating the relationship between miR472/RDR6 through CNL regulation during Arabidopsis immunity.
Paper: The Arabidopsis miR472-RDR6 Silencing Pathway Modulates PAMP- and Effector-Triggered Immunity through the Post-transcriptional Control of Disease Resistance Genes. Martine Boccara, et al. PLoS Pathog. 2014 Jan;10(1):e1003883. PMC3894208, F8
Pathway figure: The Arabidopsis miR472-RDR6 Silencing Pathway Modulates PAMP- and Effector-Triggered Immunity through the Post-transcriptional Control of Disease Resistance Genes
